Pathway figure: Natural killer cells and regulatory T cells in early pregnancy loss
Paper: Natural killer cells and regulatory T cells in early pregnancy loss. SURENDRA SHARMA. Int J Dev Biol. ;58(0):219-229. PMC4306453, Fig. 3
Automatic matches of the figure's words to Mus musculus gene names (unchecked): Cd4, Foxp3, Ie

Caption: As proposed in , two sets of uterine Tregs could be generated during pregnancy. Semen/seminal fluid specific Tregs develop early and populate the implantation site. Their depletion or their poor development and recruitment may lead to implantation failure. Importantly, we propose that uterine Tregs could also be converted into inflammatory Tregs in response to bacterial and viral triggers. This could also lead to excessive production of TNF-α and presence of Th17 T cells. This pathway will be the cause of break-down in immune tolerance and angiogenesis and eventually lead to fetal loss. Tregs are identified as cells intrinsically expressing surface T cell markers CD4 and CD25 and the nuclear transcription factor FoxP3.
